Left side:
- asperaculane D [asperaculane D(1−)]: CHEBI:155907; formula C15H21O2, charge -1; SMILES CC1=CC[C@@H]2/C(=C(\C)C(=O)[O-])CC[C@@]2(C)CC1
- reduced [NADPH--hemoprotein reductase]: GENERIC:11964; reactive part FMNH2 (CHEBI:57618)
- O2 [dioxygen]: CHEBI:15379; formula O2, charge 0; SMILES O=O
Right side:
- asperaculane E [asperaculane E(1−)]: CHEBI:155909; formula C15H21O3, charge -1; SMILES CC1=CC[C@@H]2/C(=C(\C)C(=O)[O-])CC[C@@]2(C)[C@@H](O)C1
- oxidized [NADPH--hemoprotein reductase]: GENERIC:11965; reactive part FMN (CHEBI:58210)
- H2O [water]: CHEBI:15377; formula H2O, charge 0; SMILES O
- H(+) [hydron]: CHEBI:15378; formula H, charge 1; SMILES [H+]
Reaction SMILES (left to right): [H][C@]12CC=C(C)CC[C@]1(C)CC/C2=C(/C)C(=O)[O-].CC1=C(C)C=C2C(=C1)NC1=C(NC(=O)NC1=O)N2C[C@H](O)[C@H](O)[C@H](O)COP(=O)([O-])[O-].O=O>>[H][C@]12CC=C(C)C[C@H](O)[C@]1(C)CC/C2=C(/C)C(=O)[O-].CC1=C(C)C=C2C(=C1)/N=C1/C(=O)[N-]C(=O)N=C1N2C[C@H](O)[C@H](O)[C@H](O)COP(=O)([O-])[O-].[H]O[H].[H+]
Status: approved, chemically balanced.

Enzymes curated in Swiss-Prot (1 proteins, 1 organisms):
- Aspergillus aculeatus (strain ATCC 16872 / CBS 172.66 / WB 5094): aneD, Cytochrome P450 monooxygenase aneD (A0A1L9WUS5; physiological direction left-to-right; experimental; PMID:31618514)

Literature: PMID:31618514

These participants make up RHEA:65080: asperaculane D + reduced [NADPH--hemoprotein reductase] + O2 = asperaculane E + oxidized [NADPH--hemoprotein reductase] + H2O + H(+)
